# ODF2 (outer dense fiber of sperm tails 2)

Organism: Homo sapiens
Source: PhosphoSitePlus regulatory sites

Modified sites with a known effect (1):
- S796 phosphorylation: YSTFLTSsPIRSRSP | function: molecular association, regulation | process: cytoskeletal reorganization | protein binding: PLK1 (induced) | PMID 19386263

Protein type: Cancer Testis Antigen (CTA); Cytoskeletal
UniProt: Q5BJF6-3
